Organism: Homo sapiens

Receptors in cell-cell communication lists:
1. IGF2R (Cation-independent mannose-6-phosphate receptor): listed by Kirouac 2010

Ligand: insulin-like growth factor 2 (IGF1)